Ortholog: G protein-coupled receptor 153
KEGG ortholog K08437
Symbol: GPR153

[Functional classification]
* KEGG Orthology (KO) > Brite Hierarchies > Protein families: signaling and cellular processes > G protein-coupled receptors
* G protein-coupled receptors > Rhodopsin family > Others > Orphan GPCRs / unclassified GPCRs

[Genes in model organisms]
* Homo sapiens (human): GPR153
* Mus musculus (house mouse): Gpr153
* Rattus norvegicus (rat): Gpr153
* Danio rerio (zebrafish): gpr153

[References]
* Gloriam DE et al. Nine new human Rhodopsin family G-protein coupled receptors: identification, sequence characterisation and evolutionary relationship. Biochim Biophys Acta 1722:235-46 (2005) PMID:15777626
